Caption: Synthesis pathway of the iron siderophore bacillibactin. Production of bacillibactin starts with chorismate and proceeds through the enzymatic actions of the DhbC, DhbB, and DhbA proteins to DHB. This intermediate has a weak iron siderophore activity () and is activated by DhbE-mediated adenylation. A modular peptide synthetase then modifies the resulting 2,3-dihydroxybenzoyladenylate through the addition of glycine and threonine residues and finally esterifies three of these intermediates to form bacillibactin ().
Paper: High-Salinity-Induced Iron Limitation in Bacillus subtilis. Tamara Hoffmann, et al. J Bacteriol. 2002 Feb;184(3):718-727. PMC139516, F3
Pathway figure: Synthesis pathway of the iron siderophore bacillibactin
